An enzyme class
Reactions measured:
- Geranyl diphosphate <-> Diphosphate + (+)-3-Carene

EC 4.2.3.107, (+)-car-3-ene synthase (SABIO-RK enzyme)
Other names: geranyl-diphosphate diphosphate-lyase [cyclizing, (+)-car-3-ene-forming]; 3-carene cyclase; 3-carene synthase; (+)-3-carene synthase
Class: Lyases > Carbon-oxygen lyases > Acting on phosphates